Organism: Dictyoglomus thermophilum (strain ATCC 35947 / DSM 3960 / H-6-12)

Member: Triosephosphate isomerase, gene tpiA (DICTH_1005), UniProt B5YE97, EC 5.3.1.1
  D-glyceraldehyde 3-phosphate = dihydroxyacetone phosphate [RHEA:18585]
  Location: Cytoplasm
  Evidence for the pathway: by sequence model

Pathway: gluconeogenesis (carbohydrate biosynthesis) in Dictyoglomus thermophilum (strain ATCC 35947 / DSM 3960 / H-6-12).
